hexaprenyl diphosphate synthase [geranylgeranyl-diphosphate specific]
EC 2.5.1.82
Class: Transferases > Transferring alkyl or aryl groups, other than methyl groups > Transferring alkyl or aryl groups, other than methyl groups (only sub-subclass identified to date)
Systematic name: geranylgeranyl-diphosphate:3-methylbut-3-en-1-yl-diphosphate transferase (adding 2 units of 3-methylbut-3-en-1-yl)
Also called: HexPS(ambiguous); (all-E) hexaprenyl diphosphate synthase; (all-trans) hexaprenyl diphosphate synthase; hexaprenyl pyrophosphate synthase (ambiguous); HexPPs (ambiguous); hexaprenyl diphosphate synthase (ambiguous); geranylgeranyl-diphosphate:isopentenyl-diphosphate transferase (adding 2 isopentenyl units)

Reaction
  geranylgeranyl diphosphate + 2 (3-methylbut-3-en-1-yl diphosphate) = 2 diphosphate + all-trans-hexaprenyl diphosphate

Reactions in KEGG
  Geranylgeranyl diphosphate + 2 Isopentenyl diphosphate <=> all-trans-Hexaprenyl diphosphate + 2 Diphosphate (R09246)

Substrates
  geranylgeranyl diphosphate; 3-methylbut-3-en-1-yl diphosphate

Products
  diphosphate; all-trans-hexaprenyl diphosphate

Pathways
  Terpenoid backbone biosynthesis (map00900)
  Biosynthesis of secondary metabolites (map01110)

Comment
  The enzyme prefers geranylgeranyl diphosphate to farnesyl diphosphate as an allylic substrate and does not show activity for geranyl diphosphate and prenyl diphosphate. Requires Mg2+ [1].

Orthologs
  hexaprenyl diphosphate synthase (hexPS, COQ1, K05355): budding yeast COQ1
  hexaprenyl diphosphate synthase (gdS-2, K21268)

History
  EC 2.5.1.82 created 1984 as EC 2.5.1.33, part transferred 2010 to EC 2.5.1.82

References
  Hemmi H et al. Novel medium-chain prenyl diphosphate synthase from the thermoacidophilic archaeon Sulfolobus solfataricus. J Bacteriol 184:615-20 (2002) PMID:11790729
  Hemmi H et al. Change of product specificity of hexaprenyl diphosphate synthase from Sulfolobus  solfataricus by introducing mimetic mutations. Biochem Biophys Res Commun 297:1096-101 (2002) PMID:12372398
  Sun HY et al. Homodimeric hexaprenyl pyrophosphate synthase from the thermoacidophilic crenarchaeon Sulfolobus solfataricus displays asymmetric subunit structures. J Bacteriol 187:8137-48 (2005) PMID:16291686
